MNXR183035: reaction in the MetaNetX namespace

Reaction: UDP + Lc3Cer = UDP-N-acetyl-alpha-D-glucosamine + LacCer
Not balanced or not checked.
Compounds:
- UDP (MNXM1102128; chebi:58223), C9H11N2O12P2, charge -3, SMILES O=C1C=CN([C@@H]2O[C@H](COP(=O)([O-])OP(=O)([O-])[O-])[C@@H](O)[C@H]2O)C(=O)N1
- Lc3Cer (MNXM527893; hmdb:HMDB0062485), C40H72N2O18, charge 0, SMILES CCCCCCCCCCCCCC=C[C@@H](O)[C@H](CO[C@@H]1O[C@H](CO)[C@@H](O[C@@H]2O[C@H](CO)[C@H](O)[C@H](O[C@@H]3O[C@H](CO)[C@@H](O)[C@H](O)[C@H]3N=C(C)O)[C@H]2O)[C@H](O)[C@H]1O)N=C(C)O
- UDP-N-acetyl-alpha-D-glucosamine (MNXM1104529; chebi:57705), C17H25N3O17P2, charge -2, SMILES CC(=O)N[C@H]1[C@@H](OP(=O)([O-])OP(=O)([O-])OC[C@H]2O[C@@H](N3C=CC(=O)NC3=O)[C@H](O)[C@@H]2O)O[C@H](CO)[C@@H](O)[C@@H]1O
- LacCer (MNXM732114; seedM:cpd00947), C31H56NO13*, charge 0, SMILES [*]C(=O)N[C@@H](CO[C@@H]1O[C@H](CO)[C@@H](O[C@@H]2O[C@H](CO)[C@H](O)[C@H](O)[C@H]2O)[C@H](O)[C@H]1O)[C@H](O)/C=C/CCCCCCCCCCCCC

The same reaction in each source database:
- ModelSEED rxn39566: UDP-N-acetylglucosamine + LacCer = UDP + Lc3Cer
